Reaction class: C1y-C2x:O1a-*:C1x+C1y-C1x+C2y; C1y-C2y:*-*:C1y+C5a+C5x-C2x+C5a+C5x
KEGG reaction class RC03237 (atom-type changes at the reaction centre, the different atoms and the matched atoms)

[Substrate-product pairs]
  6-Oxocyclohex-1-ene-1-carbonyl-CoA / 2-Hydroxy-6-oxocyclohexane-1-carbonyl-CoA

[Reactions]
  6-Oxocyclohex-1-ene-1-carbonyl-CoA + H2O <=> 2-Hydroxy-6-oxocyclohexane-1-carbonyl-CoA (R10696)

[Orthologs]
  6-oxocyclohex-1-ene-carbonyl-CoA hydrolase [EC:3.7.1.21] (K07539)
